An enzyme

Reaction:
  acetoin + CoA + NAD+ = acetaldehyde + acetyl-CoA + NADH + H+

Reactions in KEGG:
  Acetoin + CoA + NAD+ <=> Acetaldehyde + Acetyl-CoA + NADH + H+ (R09524)
  (R)-Acetoin + CoA + NAD+ <=> Acetaldehyde + Acetyl-CoA + NADH + H+ (R13177)

Substrates:
  acetoin; CoA; NAD+

Products:
  acetaldehyde; acetyl-CoA; NADH; H+

Pathways:
  C5-Branched dibasic acid metabolism (map00660)
  Biosynthesis of secondary metabolites (map01110)

The enzyme described above: acetoin dehydrogenase system
EC 2.3.1.190
Class: Transferases > Acyltransferases > Transferring groups other than aminoacyl groups
Systematic name: acetyl-CoA:acetoin O-acetyltransferase
Also called: acetoin dehydrogenase complex; acetoin dehydrogenase enzyme system; AoDH ES; acetoin dehydrogenase

Comment:
  Requires thiamine diphosphate. It belongs to the 2-oxoacid dehydrogenase system family, which also includes EC 1.2.1.104, pyruvate dehydrogenase system, EC 1.2.1.105, 2-oxoglutarate dehydrogenase system, EC 1.2.1.25, branched-chain alpha-keto acid dehydrogenase system, and EC 1.4.1.27, glycine cleavage system. With the exception of the glycine cleavage system, which contains 4 components, the 2-oxoacid dehydrogenase systems share a common structure, consisting of three main components, namely a 2-oxoacid dehydrogenase (E1), a dihydrolipoamide acyltransferase (E2), and dihydrolipoamide dehydrogenase (E3).

History:
  EC 2.3.1.190 created 2010, modified 2020

References:
  Priefert H et al. Identification and molecular characterization of the Alcaligenes eutrophus H16 aco operon genes involved in acetoin catabolism. J Bacteriol 173:4056-71 (1991) PMID:2061286
  Oppermann FB and Steinbuchel A. Identification and molecular characterization of the aco genes encoding the Pelobacter carbinolicus acetoin dehydrogenase enzyme system. J Bacteriol 176:469-85 (1994) PMID:8110297
  Kruger N et al. Biochemical and molecular characterization of the Clostridium magnum acetoin dehydrogenase enzyme system. J Bacteriol 176:3614-30 (1994) PMID:8206840
  Huang M et al. Molecular characterization of the Pseudomonas putida 2,3-butanediol catabolic pathway. FEMS Microbiol Lett 124:141-50 (1994) PMID:7813883
  Huang M et al. Biochemical and molecular characterization of the Bacillus subtilis acetoin catabolic pathway. J Bacteriol 181:3837-41 (1999) PMID:10368162
